Protein lipoylation via endogenous pathway in Klebsiella pneumoniae subsp. pneumoniae (strain ATCC 700721 / MGH 78578)

Class: Protein modification

Sub-pathway: protein N(6)-(lipoyl)lysine from octanoyl-[acyl-carrier-protein]
Step 1 of 2: Octanoyltransferase, gene lipB (KPN78578_06510), UniProt A6T691, EC 2.3.1.181
  octanoyl-[ACP] + L-lysyl-[protein] = N(6)-octanoyl-L-lysyl-[protein] + holo-[ACP] + H(+) [RHEA:17665]
  Location: Cytoplasm
  Evidence for the pathway: by sequence model
Step 2 of 2: Lipoyl synthase, gene lipA (KPN78578_06490), UniProt A6T689, EC 2.8.1.8
  [[Fe-S] cluster scaffold protein carrying a second [4Fe-4S](2+) cluster] + N(6)-octanoyl-L-lysyl-[protein] + 2 oxidized [2Fe-2S]-[ferredoxin] + 2 S-adenosyl-L-methionine + 4 H(+) = [[Fe-S] cluster scaffold protein] + N(6)-[(R)-dihydrolipoyl]-L-lysyl-[protein] + 4 Fe(3+) + 2 hydrogen sulfide + 2 5'-deoxyadenosine + 2 L-methionine + 2 reduced [2Fe-2S]-[ferredoxin] [RHEA:16585]
  Cofactors: [4Fe-4S] cluster
  Location: Cytoplasm
  Function: Catalyzes the radical-mediated insertion of two sulfur atoms into the C-6 and C-8 positions of the octanoyl moiety bound to the lipoyl domains of lipoate-dependent enzymes, thereby converting the octanoylated domains into lipoylated derivatives.
  Evidence for the pathway: by sequence model
